Organism: not recorded

Reactions catalysed:
Adenosine triphosphate + 5'-Phosphoribosyl-N-formylglycinamide + L-Glutamine + Water => Adenosine diphosphate + Phosphoric acid + Phosphoribosylformylglycineamidine + L-Glutamic acid

Enzyme or complex: Phosphoribosylformylglycinamidine synthase (Pfas, UniProt A0A0G2JTN4)